Reaction: Leucyl-leucine (MNXM1371210) [side 1] + H(+) (MNXM1) [side 1] + ADP (MNXM40333) [side 1] + phosphate (MNXM9) [side 1] = Leucyl-leucine (MNXM1371210) [side 2] + ATP (MNXM3) [side 1] + H2O (WATER) [side 1]
Mass and charge balanced. Transport between compartments.
Compounds:
- Leucyl-leucine (MNXM1371210; chebi:6418), C12H24N2O3, charge 0, SMILES CC(C)CC(N)C(=O)NC(CC(C)C)C(=O)O
- H(+) (MNXM1; mnx:PROTON), H, charge 1, SMILES [H+]
- ADP (MNXM40333; chebi:456216), C10H12N5O10P2, charge -3, SMILES NC1=NC=NC2=C1N=CN2[C@@H]1O[C@H](COP(=O)([O-])OP(=O)([O-])[O-])[C@@H](O)[C@H]1O
- phosphate (MNXM9; chebi:43474), HO4P, charge -2, SMILES [H]OP(=O)([O-])[O-]
- ATP (MNXM3; chebi:30616), C10H12N5O13P3, charge -4, SMILES NC1=NC=NC2=C1N=CN2[C@@H]1O[C@H](COP(=O)([O-])OP(=O)([O-])OP(=O)([O-])[O-])[C@@H](O)[C@H]1O
- H2O (WATER; mnx:WATER), H2O, charge 0, SMILES [H]O[H]

The same reaction in each source database:
- BiGG: ADP C10H12N5O10P2 [cytosol] + H+ [cytosol] + Phosphate [cytosol] + Leucylleucine [cytosol] = ATP C10H12N5O13P3 [cytosol] + H2O H2O [cytosol] + Leucylleucine [periplasm]

Names: L leucylleucine leuleu transport via ABC system periplasm

Source identifiers: BiGG LEULEUabcpp
MetaNetX MNXR159169
